Antagonism, Androgen receptor leads to Androgen receptor nuclear transcriptional activity in genital-tubercle tissues, reduced
Key event relationship 3705, AOP-Wiki
Upstream event: Antagonism, Androgen receptor
Downstream event: Androgen receptor nuclear transcriptional activity in genital-tubercle tissues, reduced

Taxa (evidence): Mus musculus (high), Rattus norvegicus (high), Homo sapiens (high), mammals (high)
Life stages: Development (moderate), Fetal to Parturition (high), Foetal (high), Embryo (high)
Sex: Male (high), Female (low)

Part of:
- Androgen receptor antagonism leads to delayed preputial separation via reduced fibroblast growth factor in genital-tubercle tissues (AOP 619)

Description:
The androgen receptor (AR) is a ligand-activated nuclear transcription factor belonging to the nuclear receptor superfamily. Under normal developmental conditions, androgens (principally testosterone and its more potent metabolite dihydrotestosterone, DHT) bind to the AR in target tissues, triggering a conformational change, dissociation from heat shock proteins, receptor dimerization, nuclear translocation, and binding to androgen response elements (AREs) in the promoter regions of androgen-responsive genes (Brinkmann et al., 1999; Heinlein & Chang, 2002). This sequence of events constitutes AR-mediated transcriptional activation.
In the genital tubercle, AR-dependent transcription contributes to a program of gene expression necessary for androgen-dependent GT outgrowth and masculinization during fetal development. The GT is the embryological precursor of the penis (and glans clitoris in females), and its masculinization depends in part on sustained AR signaling during a defined developmental window (Welsh et al., 2008; Blaschko et al., 2012). Downstream targets of AR-mediated transcription in the GT include components of the FGF signaling pathway (Petiot et al. 2005).
AR antagonism, whether by exogenous antiandrogens (e.g., flutamide, vinclozolin, procymidone, finasteride-class compounds active via AR) or endocrine disrupting chemicals with antiandrogenic activity, competitively occupies the ligand-binding domain (LBD) of the AR without inducing the transcriptionally competent conformation. The antagonist-bound AR fails to productively recruit coactivators and fails to drive ARE-dependent transcription. The consequence in GT tissue is a reduction in the transcriptional output that normally promotes GT growth, mesenchymal-epithelial signaling, and patterning gene expression.
Persistent AR antagonism during the critical developmental window in the GT is therefore causally linked to a reduction in AR transcriptional activity in GT mesenchymal and epithelial cells, which in turn compromises the androgen-driven gene expression program required for normal masculinization.

Evidence collection:
Evidence for this KER was assembled through a combination of expert knowledge and AI-assisted literature search and synthesis. Specifically, a combination of Claude (Anthropic) using Sonnet 4.6, and EPA AI, using GPT5, was used to identify, retrieve, and summarize relevant primary and secondary literature, and to draft the initial content of this KER page. All citations generated through this process were subsequently reviewed and verified by the KER author against primary sources and DOI resolution checks, prior to inclusion. Users of this KER are advised that AI-assisted evidence assembly may introduce selection bias or gaps in coverage that differ from a fully systematic human-conducted review, and independent verification of the evidence base is encouraged. A copy of the initial prompt is attached to AOP619.
A review of primary experimental literature using the following databases and search strategies was employed:
PubMed/MEDLINE searches were conducted (literature through early 2025) using the following terms and combinations: "androgen receptor antagonism genital tubercle," "AR transcriptional activity fetal genitalia," "antiandrogen hypospadias," "flutamide androgen response element," "DHT transcription GT," "vinclozolin androgen receptor," "AR coactivator recruitment antiandrogen," "androgen responsive genes penis development," and "dihydrotestosterone genital tubercle gene expression."
Additional sources consulted include: OECD Test Guideline documentation (TG 421, TG 422, TG 441, and the Hershberger assay TG 441); U.S. EPA EDSP (Endocrine Disruptor Screening Program) documentation; and review articles on male reproductive development and AR biology.
Screening criteria prioritized studies that directly measured AR transcriptional readouts (ARE-reporter activity, androgen-responsive gene mRNA/protein levels) in GT tissue or GT-relevant cell lines in the context of AR ligand antagonism, or that linked AR antagonism to altered GT gene expression during the male programming window.

Weight of evidence:
The quantitative relationship between the degree of AR antagonism and the magnitude of reduction in AR transcriptional activity in GT tissues is biologically grounded in competitive receptor pharmacology but is incompletely characterized with GT-tissue-specific empirical data. The available evidence is summarized below by subsection.

Biological plausibility:
The biological rationale for this KER is grounded in the canonical mechanism of nuclear receptor pharmacology and developmental androgen biology.
The AR ligand-binding domain (LBD) accommodates either agonist ligands (testosterone, DHT) or antagonist ligands (e.g., flutamide, bicalutamide, vinclozolin metabolites, hydroxyflutamide). Agonist binding induces Helix-12 repositioning within the LBD, creating a surface that recruits p160 coactivators (SRC-1, SRC-2/GRIP1, SRC-3) via their LXXLL motifs; this coactivator complex recruits general transcription machinery and histone acetyltransferases, ultimately enabling transcription of androgen-responsive genes (Heinlein & Chang, 2002). Chromatin immunoprecipitation studies confirm that agonist-bound AR recruits coactivators and RNA polymerase II to androgen response elements at target gene enhancers and promoters, whereas antagonist-bound AR instead recruits corepressors to the promoter (Shang et al., 2002). In contrast, antagonist binding can prevent productive AR transcriptional activation. Structural studies of bicalutamide bound to a mutant AR LBD provide evidence that antagonist binding makes direct contacts with Helix-12 residues in a manner that would disrupt the AF-2 coactivator-binding groove, preventing productive coactivator surface formation, as seen in a mutant complex (Bohl et al., 2005). Masiello et al., 2002 showed that bicalutamide-liganded AR translocates to the nucleus and binds DNA but fails to stimulate AR N/C-terminal interaction or recruit SRC-1 or SRC-2 coactivator proteins, resulting in a transcriptionally inactive receptor complex on DNA.
In the GT specifically, AR is expressed in mesenchymal cells of the developing phallus from early embryonic stages, particularly in the bilateral mesenchyme flanking the urethral plate from approximately E14.5 in mice (Miyagawa et al., 2009; Matsushita et al., 2018; Blaschko et al., 2012). Downstream androgen-responsive genes in the GT include those governing cell proliferation, apoptosis suppression, and mesenchymal-epithelial inductive signaling (e.g., Fgf10, Bmp4, Wnt5a regulation downstream of androgen signaling; Seifert et al., 2008).
The direct mechanistic chain from AR occupancy by an antagonist to failure of ARE-driven transcriptional activation in GT mesenchyme is therefore strongly supported by the combined understanding of AR structural biology and GT developmental biology.

Empirical evidence:
AR transactivation assays provide direct empirical evidence that antiandrogens reduce AR-driven transcriptional output. Cell-based ARE-reporter assays demonstrate concentration-dependent and competitive inhibition of DHT-stimulated AR transcriptional activity by classical AR antagonists, including vinclozolin metabolites M1 and M2 (Kelce et al., 1994) and bicalutamide (Masiello et al., 2002). These assays show hat AR occupancy by an antagonist can suppresses ARE-dependent reporter gene activity in a manner that is competitive with DHT.
Welsh et al. (2008) demonstrated that exposure of pregnant rats to the antiandrogen flutamide (100 mg/kg/day) during various programming windows (E15.5 to E21.5) produced dose-window-dependent suppression of GT masculinization endpoints in male offspring, including failure of urethral fold fusion resulting in hypospadias, absence of os bone ossification, and reduction of phallus length to near-female dimensions. These morphological outcomes serve as functional surrogates for impaired androgen action in GT tissue during the programming window, providing in vivo evidence that AR antagonism disrupts the androgen-dependent program governing GT development, though androgen-responsive transcription levels in GT tissue was not directly measured in this study.
Rider et al. (2009) demonstrated that perinatal exposure to a mixture of antiandrogens in rats produced additive suppression of androgen-responsive endpoints in male offspring, including AGD and GT morphology, consistent with additive suppression of AR transcriptional activity in GT tissues.
Kelce et al. (1994) provided foundational evidence that the developmental toxicity of vinclozolin is mediated through its antiandrogenic metabolites M1 and M2, which competitively displace DHT from the AR with binding Ki values of approximately 92 µM (92,000 nM) for M1 and 9.7 µM (9,700 nM) for M2, reflecting their comparatively lower AR-binding affinity relative to pharmaceutical antiandrogens such as hydroxyflutamide (Ki approximately 175 nM). M1 and M2 also inhibit DHT-induced AR transcriptional activity in AR transactivation assays, with M2 acting at concentrations approximately 2-fold less potent than hydroxyflutamide (Wong et al., 1995).
Zheng et al. (2015) show that substantial AR antagonism delivered during the prenatal “programming” window is sufficient to change GT gene expression. Operationally, they used flutamide at 120 mg/kg to pregnant mice during E12.5–E16.5 windows (e.g., E14.5–E15.5) and detected significant transcriptional changes in the GT.
Elmelund et al. (2025) show that continuous exposure to 3 or 6 mg/kg/day prenatal flutamide, from GD7 to GD17/19/21, changed Ar and Esr1 expression (bulk RT‑qPCR and spatial RNAscope), with region‑specific increases/decreases depending on gestational day.
Clinical evidence: Males with complete androgen insensitivity syndrome (CAIS) carry loss-of-function mutations in the AR gene; despite normal or elevated circulating androgens, the AR is unable to drive transcription, and these individuals develop female-appearing external genitalia despite XY karyotype (Hughes et al., 2012; Gottlieb et al., 2012). This extreme phenotype provides the most compelling human evidence that loss of AR transcriptional activity in GT-equivalent tissues (genital folds, GT precursor) abolishes masculinization entirely. Partial AIS (PAIS) cases, in which AR function is partially retained, demonstrate a spectrum of GT phenotypes correlating with residual AR transcriptional activity, further supporting a quantitative relationship between AR transcriptional output and GT masculinization (Quigley et al. 1995; Hughes et al. 2012).
Note: Some evidence in this section rely on in vivo studies where GT transcriptional activity is inferred from downstream morphological and gene expression endpoints rather than directly measured via ARE-reporter assays in intact fetal GT tissue. The directional inference is well supported but direct transcriptomic quantification of AR target genes in GT tissue from antiandrogen-treated fetuses remains a data gap. The biological plausibility component is well supported by structural and mechanistic studies.

Uncertainties and inconsistencies:
Several uncertainties and gaps should be noted:
- Direct measurement of AR transcriptional activity specifically within GT mesenchymal cells in intact fetal tissue, following pharmacological AR antagonism at defined doses, is technically challenging. Most in vivo evidence relies on surrogate endpoints (AGD, GT morphology, anogenital index) or on measurement of downstream gene expression rather than a direct ARE-reporter readout within GT tissue. Transcriptomic profiling of GT tissue from antiandrogen-treated fetuses is limited in the literature, representing a data gap.
- The distinction between AR antagonism as the sole mechanism and combined effects on androgen biosynthesis (e.g., some phthalates reduce testosterone production as a primary mechanism, with AR antagonism being secondary or absent) can complicate attribution of reduced GT transcriptional activity specifically to AR antagonism versus ligand depletion.
- Species differences in AR LBD amino acid sequence may affect binding affinity of specific antiandrogens, introducing uncertainty in cross-species extrapolation of specific chemical potencies, even though the overall mechanism is conserved.
- AR coregulator expression profiles in GT mesenchyme during the critical window are not fully characterized; variation in coregulator availability could modulate the transcriptional response to a given degree of AR occupancy by antagonist, representing a potential source of inter-individual or inter-strain variability.

Known modulating factors:
Modulating Factor (MF) | MF Specification | Effect(s) on the KER | Reference(s)
5-alpha-reductase 2 (SRD5A2) activity | SRD5A2 converts testosterone to DHT in GT mesenchyme | Higher SRD5A2 activity increases local DHT, requiring higher antagonist concentration to achieve equivalent AR occupancy and transcriptional suppression; SRD5A2 deficiency reduces DHT and sensitizes AR to inhibition at lower androgen-to-antagonist ratios | Deslypere et al. (1992); Kim et al. (2002); Blaschko et al. (2012)
Gestational timing of exposure | The male programming window (MPW) in rats is approximately E15.5 to E18.5; earlier or later exposure has reduced impact on GT transcriptional response as qualified by phenotypic and protein level evidence | Antiandrogen timing, whether during windows of increased or decreased AR-responsiveness have consequences for GT gene expression | Welsh et al. (2008); van den Driesche et al. (2012); Seifert et al. (2012)
Dose/concentration of antagonist | Competitive antagonism is dose-dependent; the magnitude of AR transcriptional suppression depends on the ratio of antagonist to agonist concentrations at the receptor | Higher antagonist-to-androgen ratios produce greater suppression of AR transcriptional activity; at subthreshold doses effects may be absent or minimal | Kelce et al. (1997); Gray et al. (2022); Rider et al. (2009)
AR coactivator availability | Higher coactivator availability generally increases AR transcriptional output; lower availability decreases it. This can be assessed by coactivator expression or recruitment measures. Effects are cell‑ and promoter‑context dependent. | Coactivator abundance modulates the magnitude of transcriptional decrease elicited by AR antagonists. Higher coactivator levels can, in some contexts, permit greater residual AR-driven transcription in the presence of antagonists, whereas lower levels tend to enhance suppression | Shang et al. (2002); Heinlein & Chang (2002)
Combined/mixture antiandrogen exposure | Co‑exposure to multiple chemicals that reduce androgen signaling produces cumulative (approximately additive) suppression of androgen‑dependent endpoints | Mixture exposures can suppress AR transcription at individual chemical concentrations that would be sub-effective alone | Rider et al. (2009)
Species / AR sequence variation | Differences in AR amino‑acid sequence, especially within the ligand‑binding domain LBD, can alter ligand binding and efficacy for specific antagonists. | Species/AR sequence variation modulates the magnitude of the decrease in AR‑dependent transcription elicited by AR antagonists at a given exposure. For a given ligand, lower AR affinity in one species (or variant) can attenuate suppression; higher affinity can amplify it. | Kelce et al. (1997); Bohl et al. (2005); Hosokawa et al. (1993)

Time scale:
Cell models (hours scale): In HepARE-Luc cells, agonist-driven AR reporter activity begins to rise by ~6 h and is routinely quantified at 24 h; flutamide co-exposure reduces DHT-driven transcription over this 24 h window (e.g., ~50% at 1 μM; ~85% at 5 μM with 0.3 nM DHT) (Agrawal et al., 2022). Likewise, the AR-CALUX assay defines antagonism from 24 h concentration–response data with DHT held at its EC50 (~1 nM), again emphasizing an hours-to-24 h detection window for transcriptional inhibition (van Tongeren et al., 2022).
Developing genital tubercle (days scale): In mice, prenatal flutamide during a discrete programming window (within E13.5–E16.5) alters expression of multiple GT genes (22 of 88 assayed at E15.5), including marked down-regulation of Indian Hedgehog (Ihh); these measurements are made over gestational days rather than minutes or hours (Zheng et al., 2015). In rats, continuous in utero exposure to low-dose flutamide (3–6 mg/kg/day from GD7) produces prenatal antiandrogenic phenotypes by GD21 and region-specific changes in Ar/Esr1 expression in the GT, again mapping effects across gestational days (Elmelund et al., 2025). The broader developmental context for timing sensitivity (the “programming window”) is established in rats using windowed in utero flutamide exposures, with masculinization endpoints affected when exposure occurs in early/mid windows but not late, underscoring day- rather than hour-scale sensitivity (Welsh et al., 2008).

Feedback loops:
Systemic level: Pure AR antagonists reduce androgenic negative feedback at the hypothalamo–pituitary level, provoking rises in LH and testicular androgens that can counteract peripheral antagonism; this limitation is overcome by combining with an LHRH agonist to block gonadotropin secretion (Labrie, 1984; Séguin et al., 1981; Simard et al., 1986) . Mechanistically, antiandrogens prevent androgen-stabilized AR from activating target genes by blocking the ligand-induced conformational changes needed for transcriptional activation (Kelce & Wilson, 1997). Together, these points support the inference that HPG-axis compensation (higher testosterone/DHT) could partially offset AR antagonism in genital tubercle if antagonist exposure is insufficient relative to the increased androgen drive.
Local GT level: At the level of the developing genital tubercle, defined negative/positive feedback circuits that directly regulate AR’s own transcriptional output have not been delineated; rather, available evidence points to pathway cross-talk and relay downstream of AR. In mice, prenatal flutamide during the critical programming window alters expression of multiple GT transcripts in Hedgehog, FGF, Wnt, and BMP pathways and markedly reduces Ihh; conditional deletion of Ihh demasculinizes the penis, indicating a mesenchymal–epithelial relay of androgen signals rather than a mapped AR-centric feedback loop (Zheng et al., 2015). In rats, continuous prenatal flutamide at 3–6 mg/kg/day produces region-specific changes in Ar and Esr1 expression within the GT alongside prenatal hypospadias, consistent with local steroid-signaling interplay but without defining a closed feedback or feedforward circuit controlling AR transcription (Elmelund et al., 2025). These transcriptional and spatial effects occur within defined gestational windows when androgen signaling programs masculinization, reinforcing the importance of timing but not yet establishing an intra-GT feedback architecture for AR transcription (Welsh et al., 2008; Zheng et al., 2015).

Taxonomic applicability:
Taxonomic Applicability
This is most empirically supported in rodents (rat, mouse), for which direct in vivo developmental studies with AR antagonists exist (Welsh et al., 2008; Rider et al., 2009; Zheng et al., 2015; Matsushita et al., 2018; Hashimoto et al., 2019; Rodriguez et al., 2012). It is biologically plausible across all therian mammals given the high conservation of AR structure and function, the conserved role of androgens in GT/phallus masculinization, and the clinical evidence from humans with androgen insensitivity (Hughes et al., 2012; Gottlieb et al., 2012).
Lifestage Applicability
In rats the masculinization programming window occurs during E15.5–E19.5; only antiandrogen exposure within this fetal window induces hypospadias/cryptorchidism and reduces penile length in males, and AGD reductions map to this same period (Welsh et al., 2008). In mice, a prenatal AR-dependent window (approximately E13.5–E16.5) governs urethral tube closure and stromal patterning; a subsequent neonatal window controls growth of the glans via AR/ERα balance, such that either AR disruption or ERα activation can cause micropenis (Zheng et al., 2015). Mouse reviews and summaries place male-specific GT patterning and urethral canalization around E16.5 (Matsushita et al., 2018; Hashimoto et al., 2019). Although many penile features in mice differentiate postnatally, specification of penile identity is prenatal and androgen-dependent (Rodriguez et al., 2012). The KER is not applicable to postnatal or adult life stages in the context of GT masculinization, as the GT has already differentiated by parturition.
Sex Applicability
Male (empirically supported and of regulatory significance for GT masculinization). Early-stage embryonic applicability to bipotential GT in both sexes is biologically plausible but less studied and of less regulatory significance.

References:
Agrawal, H., Thakur, K., Mitra, S., Mitra, D., Keswani, C., Sircar, D., ... & Roy, P. (2022). Evaluation of (Anti) androgenic Activities of Environmental Xenobiotics in Milk Using a Human Liver Cell Line and Androgen Receptor-Based Promoter-Reporter Assay. ACS omega, 7(45), 41531-41547.
Blaschko, S. D., Cunha, G. R., & Baskin, L. S. (2012). Molecular mechanisms of external genitalia development. Differentiation, 84(3), 261-268. https://doi.org/10.1016/j.diff.2012.06.003
Bohl, C. E., Gao, W., Miller, D. D., Bell, C. E., & Dalton, J. T. (2005). Structural basis for antagonism and resistance of bicalutamide in prostate cancer. Proceedings of the National Academy of Sciences, 102(17), 6201-6206. https://doi.org/10.1073/pnas.0500381102
Brinkmann, A. O., Blok, L. J., de Ruiter, P. E., Doesburg, P., Steketee, K., Berrevoets, C. A., & Trapman, J. (1999). Mechanisms of androgen receptor activation and function. Journal of Steroid Biochemistry and Molecular Biology, 69(1-6), 307-313. https://doi.org/10.1016/s0960-0760(99)00049-7
Deslypere, J. P., Young, M., Wilson, J. D., & McPhaul, M. J. (1992). Testosterone and 5 alpha-dihydrotestosterone interact differently with the androgen receptor to enhance transcription of the MMTV-CAT reporter gene. Molecular and Cellular Endocrinology, 88(1-3), 15-22. https://doi.org/10.1016/0303-7207(92)90004-p
Elmelund, E., Draskau, M. K., Berg, M., Strand, I. W., Black, J. R., Axelstad, M., ... & Svingen, T. (2025). Androgen receptor antagonist flutamide modulates estrogen receptor alpha expression in distinct regions of the hypospadiac rat penis. Frontiers in Endocrinology, 16, 1654965.
Gottlieb, B., Beitel, L. K., Nadarajah, A., Paliouras, M., & Trifiro, M. (2012). The androgen receptor gene mutations database: 2012 update. Human Mutation, 33(5), 887-894. https://doi.org/10.1002/humu.22046
Gray, L. E., Jr., Furr, J., Lambright, C. S., Sampson, H., Hannas, B. R., & Wilson, V. S. (2022). Quantification of the uncertainties in extrapolating from in vitro androgen receptor antagonism to in vivo Hershberger assay endpoints and adverse reproductive development in male rats. Toxicological Sciences, Volume 176, Issue 2, August 2020, Pages 297–311, https://doi.org/10.1093/toxsci/kfaa067
Haraguchi, R., Suzuki, K., Murakami, R., Sakai, M., Kamikawa, M., Kengaku, M., Sekine, K., Kawano, H., Kato, S., Ueno, N., & Yamada, G. (2000). Molecular analysis of external genitalia formation: the role of fibroblast growth factor (Fgf) genes during genital tubercle formation. Development, 127(11), 2471-2479. https://doi.org/10.1242/dev.127.11.2471
Hashimoto, D., Hyuga, T., Acebedo, A. R., Alcantara, M. C., Suzuki, K., & Yamada, G. (2019). Developmental mutant mouse models for external genitalia formation. Congenital Anomalies, 59, 74–80. https://doi.org/10.1111/cga.12319
Heinlein, C. A., & Chang, C. (2002). Androgen receptor (AR) coregulators: an overview. Endocrine Reviews, 23(2), 175-200. https://doi.org/10.1210/edrv.23.2.0460
Hosokawa S, Murakami M, Ineyama M, Yamada T, Yoshitake A, Yamada H, Miyamoto J (1993) The affinity of procymidone to androgen receptor in rats and mice. J Toxicol Sci 18:83–93
Hughes, I. A., Davies, J. D., Bunch, T. I., Pasterski, V., Mastroyannopoulou, K., & MacDougall, J. (2012). Androgen insensitivity syndrome. The Lancet, 380(9851), 1419-1428. https://doi.org/10.1016/S0140-6736(12)60071-3
Kelce, W. R., Monosson, E., Gamcsik, M. P., Laws, S. C., & Gray, L. E. Jr. (1994). Environmental hormone disruptors: evidence that vinclozolin developmental toxicity is mediated by antiandrogenic metabolites. Toxicology and Applied Pharmacology, 126(2), 276-285. https://doi.org/10.1006/taap.1994.1117
Kelce, W. R., & Wilson, E. M. (1997). Environmental antiandrogens: developmental effects, molecular mechanisms, and clinical implications. Journal of Molecular Medicine, 75(3), 198-207. https://doi.org/10.1007/s001090050104
Kim, K. S., Liu, W., Cunha, G. R., Russell, D. W., Huang, H., Shapiro, E., & Baskin, L. S. (2002). Expression of the androgen receptor and 5 alpha-reductase type 2 in the developing human fetal penis and urethra. Cell and Tissue Research, 307(2), 145-153. https://doi.org/10.1007/s004410100464
Labrie, F. (1984). A new approach in the hormonal treatment of prostate cancer: complete instead of partial blockade of androgens. International journal of andrology, 7(1), 1-4.
Masiello, D., Cheng, S., Bubley, G. J., Lu, M. L., & Balk, S. P. (2002). Bicalutamide functions as an androgen receptor antagonist by assembly of a transcriptionally inactive receptor. Journal of Biological Chemistry, 277(29), 26321-26326. https://doi.org/10.1074/jbc.M203310200
Matsushita, S., Suzuki, K., Murashima, A., et al. (2018). Regulation of masculinization: Androgen signalling for external genitalia development. Nature Reviews Urology, 15, 358–368. https://doi.org/10.1038/s41585-018-0008-y
Petiot, A., Perriton, C. L., Dickson, C., & Cohn, M. J. (2005). Development of the mammalian urethra is controlled by Fgfr2-IIIb. Development, 132(10), 2441-2450. https://doi.org/10.1242/dev.01778
Quigley, C. A., De Bellis, A., Marschke, K. B., el-Awady, M. K., Wilson, E. M., & French, F. S. (1995). Androgen receptor defects: historical, clinical, and molecular perspectives. Endocrine Reviews, 16(3), 271-321. https://doi.org/10.1210/edrv-16-3-271
Rider, C. V., Wilson, V. S., Howdeshell, K. L., Hotchkiss, A. K., Furr, J. R., Lambright, C. R., & Gray, L. E. Jr. (2009). Cumulative effects of in utero administration of mixtures of "antiandrogens" on male rat reproductive development. Toxicologic Pathology, 37(1), 100-113. https://doi.org/10.1177/0192623308329478
Rodriguez, E., Weiss, D. A., Ferretti, M., Wang, H., Menshenina, J., Risbridger, G., Handelsman, D., Cunha, G., & Baskin, L. (2012). Specific morphogenetic events in mouse external genitalia sex differentiation are responsive/dependent upon androgens and/or estrogens. Differentiation, 84(3), 269–279. https://doi.org/10.1016/j.diff.2012.07.003
Séguin, C., Cusan, L., Belanger, A., Kelly, P. A., Labrie, F., & Raynaud, J. P. (1981). Additive inhibitory effects of treatment with an LHRH agonist and an antiandrogen on androgen-dependent issues in the rat. Molecular and Cellular Endocrinology, 21(1), 37-41.
Seifert, A. W., Bouldin, C. M., Choi, K. S., Harfe, B. D., & Bhatt, D. L. (2008). Multiphasic and tissue-specific roles of sonic hedgehog in cloacal septation and external genitalia development. Development, 135(23), 3777-3787.
Shang, Y., Myers, M., & Brown, M. (2002). Formation of the androgen receptor transcription complex. Molecular Cell, 9(3), 601-610. https://doi.org/10.1016/s1097-2765(02)00471-9
van den Driesche, S., Walker, M., McKinnell, C., Scott, H. M., Eddie, S. L., Mitchell, R. T., Seckl, J. R., Drake, A. J., Smith, L. B., Anderson, R. A., & Sharpe, R. M. (2012). Proposed role for COUP-TFII in regulating fetal Leydig cell steroidogenesis, perturbation of which leads to masculinization disorders in rodents. PLoS ONE, 7(5), e37064. https://doi.org/10.1371/journal.pone.0037064
van Tongeren, T. C., Carmichael, P. L., Rietjens, I. M., & Li, H. (2022). Next generation risk assessment of the anti-androgen flutamide including the contribution of its active metabolite hydroxyflutamide. Frontiers in Toxicology, 4, 881235.
Welsh, M., Saunders, P. T., Fisken, M., Scott, H. M., Hutchison, G. R., Smith, L. B., & Sharpe, R. M. (2008). Identification in rats of a programming window for reproductive tract masculinization, disruption of which leads to hypospadias and cryptorchidism. Journal of Clinical Investigation, 118(4), 1479-1490. https://doi.org/10.1172/JCI34241
Wilson, V. S., Lambright, C., Furr, J., Ostby, J., Wood, C., Humphrey, S., & Gray, L. E. Jr. (2004). Phthalate ester-induced gubernacular lesions are associated with reduced insl3 gene expression in the fetal rat testis. Toxicology Letters, 146(3), 207-215. https://doi.org/10.1016/j.toxlet.2003.09.012
Wong, C., Kelce, W. R., Sar, M., & Wilson, E. M. (1995). Androgen receptor antagonist versus agonist activities of the fungicide vinclozolin relative to hydroxyflutamide. Journal of Biological Chemistry, 270(34), 19998-20003. https://doi.org/10.1074/jbc.270.34.19998
Zheng, Z., Armfield, B. A., & Cohn, M. J. (2015). Timing of androgen receptor disruption and estrogen exposure underlies a spectrum of congenital penile anomalies. Proceedings of the National Academy of Sciences, 112(52), E7194-E7203.